NosG, E1-YcaO didomain protein (MITE MITE0000260; uniprot C6FX46, genpept ACR48336.1)

Organism: Streptomyces actuosus
Cluster: nosiheptide (MIBiG BGC0000610)
Auxiliary enzymes: NosH (Ocin-ThiF-like protein); NosF (Dehydrogenase)
NosG forms a cyclodehydratase complex with NosH, the latter acting as RiPP recognition element. It further interacts with NosF as NosFGH complex in nosiheptide formation.

Reaction 1: dehydration, heterocyclization. Cyclodehydration of cystein-thiol with preceding peptide bond
  CCC(C)C(NC(=O)C(CC(=O)O)NC(=O)C(CC(C)C)NC(=O)C(CC(=O)O)NC(=O)C(CO)NC(=O)C(CC(C)C)NC(=O)C(Cc1c[nH]cn1)NC(=O)C(C)NC(=O)C(C)NC(=O)C(CC(=O)O)NC(=O)C(N)CCSC)C(=O)NC(CC(=O)O)C(=O)NC(C)C(=O)NC(CC(C)C)C(=O)NC(CCC(=O)O)C(=O)NC(C(=O)NC(CO)C(=O)NC(CCC(=O)O)C(=O)NC(Cc1ccccc1)C(=O)NC(CC(C)C)C(=O)NC(CC(=O)O)C(=O)NC(CCC(=O)O)C(=O)NC(CO)C(=O)NC(CCCNC(=N)N)C(=O)NC(CC(C)C)C(=O)NC(CCC(=O)O)C(=O)NC(CC(=O)O)C(=O)NC(CO)C(=O)NC(CCC(=O)O)C(=O)NC(C(=O)NC(C(=O)NC(C)C(=O)NC(CCCCN)C(=O)NC(C(=O)NC(CCSC)C(=O)NC(CO)C(=O)NC(C)C(=O)NC(CO)C(=O)NC(CS)C(=O)NC(C(=O)NC(C(=O)NC(CS)C(=O)NC(CCC(=O)O)C(=O)NC(CS)C(=O)NC(CS)C(=O)NC(CS)C(=O)NC(CO)C(=O)NC(CS)C(=O)NC(CO)C(=O)NC(CO)C(=O)O)C(C)O)C(C)O)C(C)C)C(C)C)C(C)C)C(C)CC => CCC(C)C(NC(=O)C(CC(=O)O)NC(=O)C(CC(C)C)NC(=O)C(CC(=O)O)NC(=O)C(CO)NC(=O)C(CC(C)C)NC(=O)C(Cc1c[nH]cn1)NC(=O)C(C)NC(=O)C(C)NC(=O)C(CC(=O)O)NC(=O)C(N)CCSC)C(=O)NC(CC(=O)O)C(=O)NC(C)C(=O)NC(CC(C)C)C(=O)NC(CCC(=O)O)C(=O)NC(C(=O)NC(CO)C(=O)NC(CCC(=O)O)C(=O)NC(Cc1ccccc1)C(=O)NC(CC(C)C)C(=O)NC(CC(=O)O)C(=O)NC(CCC(=O)O)C(=O)NC(CO)C(=O)NC(CCCNC(=N)N)C(=O)NC(CC(C)C)C(=O)NC(CCC(=O)O)C(=O)NC(CC(=O)O)C(=O)NC(CO)C(=O)NC(CCC(=O)O)C(=O)NC(C(=O)NC(C(=O)NC(C)C(=O)NC(CCCCN)C(=O)NC(C(=O)NC(CCSC)C(=O)NC(CO)C(=O)NC(C)C(=O)NC(CO)C1=NC(C(=O)NC(C(=O)NC(C2=NC(C(=O)NC(CCC(=O)O)C3=NC(C(=O)NC(CS)C4=NC(C(=O)NC(CO)C5=NC(C(=O)NC(CO)C(=O)NC(CO)C(=O)O)CS5)CS4)CS3)CS2)C(C)O)C(C)O)CS1)C(C)C)C(C)C)C(C)C)C(C)CC (Cyclodehydration reactions in NosM precursor peptide in nosiheptide biosynthesis) [intermediate]
  reaction SMARTS: [#6:1]-[#6:2]-[#6:3](-[#6:5](-[#6:81](-[#7:83]-[#6:84](-[#6:89](-[#7:91]-[#6:92](-[#6:94](-[#7:96]-[#6:97](-[#6:102](-[#7:104]-[#6:105](-[#6:111](-[#7:113]-[#6:114](-[#6:363](-[#6:365]-[#6:366])-[#6:364])-[#6:115](-[#7:117]-[#6:118](-[#6:121](-[#7:123]-[#6:124](-[#6:130](-[#7:132]-[#6:133](-[#6:141](-[#7:143]-[#6:144](-[#6:149](-[#7:151]-[#6:152](-[#6:157](-[#7:159]-[#6:160](-[#6:166](-[#7:168]-[#6:169](-[#6:172](-[#7:174]-[#6:175](-[#6:183](-[#7:185]-[#6:186](-[#6:191](-[#7:193]-[#6:194](-[#6:200](-[#7:202]-[#6:203](-[#6:208](-[#7:210]-[#6:211](-[#6:214](-[#7:216]-[#6:217](-[#6:223](-[#7:225]-[#6:226](-[#6:360](-[#6:362])-[#6:361])-[#6:227](-[#7:229]-[#6:230](-[#6:357](-[#6:359])-[#6:358])-[#6:231](-[#7:233]-[#6:234](-[#6:236](-[#7:238]-[#6:239](-[#6:245](-[#7:247]-[#6:248](-[#6:354](-[#6:356])-[#6:355])-[#6:249](-[#7:251]-[#6:252](-[#6:257](-[#7:259]-[#6:260](-[#6:263](-[#7:265]-[#6:266](-[#6:268](-[#7:270]-[#6:271](-[#6:274](-[#7:276]-[#6:277](-[#6:280](-[#7:282]-[#6:283](-[#6:351](-[#8:353])-[#6:352])-[#6:284](-[#7:286]-[#6:287](-[#6:348](-[#8:350])-[#6:349])-[#6:288](-[#7:290]-[#6:291](-[#6:294](-[#7:296]-[#6:297](-[#6:303](-[#7:305]-[#6:306](-[#6:309](-[#7:311]-[#6:312](-[#6:315](-[#7:317]-[#6:318](-[#6:321](-[#7:323]-[#6:324](-[#6:327](-[#7:329]-[#6:330](-[#6:333](-[#7:335]-[#6:336](-[#6:339](-[#7:341]-[#6:342](-[#6:345](-[#8:347])=[#8:346])-[#6:343]-[#8:344])=[#8:340])-[#6:337]-[#8:338])=[#8:334])-[#6:331]-[#16:332])=[#8:328])-[#6:325]-[#8:326])=[#8:322])-[#6:319]-[#16:320])=[#8:316])-[#6:313]-[#16:314])=[#8:310])-[#6:307]-[#16:308])=[#8:304])-[#6:298]-[#6:299]-[#6:300](-[#8:302])=[#8:301])=[#8:295])-[#6:292]-[#16:293])=[#8:289])=[#8:285])=[#8:281])-[#6:278]-[#16:279])=[#8:275])-[#6:272]-[#8:273])=[#8:269])-[#6:267])=[#8:264])-[#6:261]-[#8:262])=[#8:258])-[#6:253]-[#6:254]-[#16:255]-[#6:256])=[#8:250])=[#8:246])-[#6:240]-[#6:241]-[#6:242]-[#6:243]-[#7:244])=[#8:237])-[#6:235])=[#8:232])=[#8:228])=[#8:224])-[#6:218]-[#6:219]-[#6:220](-[#8:222])=[#8:221])=[#8:215])-[#6:212]-[#8:213])=[#8:209])-[#6:204]-[#6:205](-[#8:207])=[#8:206])=[#8:201])-[#6:195]-[#6:196]-[#6:197](-[#8:199])=[#8:198])=[#8:192])-[#6:187]-[#6:188](-[#6:190])-[#6:189])=[#8:184])-[#6:176]-[#6:177]-[#6:178]-[#7:179]-[#6:180](-[#7:182])=[#7:181])=[#8:173])-[#6:170]-[#8:171])=[#8:167])-[#6:161]-[#6:162]-[#6:163](-[#8:165])=[#8:164])=[#8:158])-[#6:153]-[#6:154](-[#8:156])=[#8:155])=[#8:150])-[#6:145]-[#6:146](-[#6:148])-[#6:147])=[#8:142])-[#6:134]-[#6:135]1:[#6:140]:[#6:139]:[#6:138]:[#6:137]:[#6:136]:1)=[#8:131])-[#6:125]-[#6:126]-[#6:127](-[#8:129])=[#8:128])=[#8:122])-[#6:119]-[#8:120])=[#8:116])=[#8:112])-[#6:106]-[#6:107]-[#6:108](-[#8:110])=[#8:109])=[#8:103])-[#6:98]-[#6:99](-[#6:101])-[#6:100])=[#8:95])-[#6:93])=[#8:90])-[#6:85]-[#6:86](-[#8:88])=[#8:87])=[#8:82])-[#7:6]-[#6:7](-[#6:9](-[#7:14]-[#6:15](-[#6:17](-[#7:22]-[#6:23](-[#6:25](-[#7:30]-[#6:31](-[#6:33](-[#7:36]-[#6:37](-[#6:39](-[#7:44]-[#6:45](-[#6:47](-[#7:54]-[#6:55](-[#6:57](-[#7:59]-[#6:60](-[#6:62](-[#7:64]-[#6:65](-[#6:67](-[#7:72]-[#6:73](-[#6:75](-[#6:77]-[#6:78]-[#16:79]-[#6:80])-[#7:76])=[#8:74])-[#6:68]-[#6:69](-[#8:71])=[#8:70])=[#8:66])-[#6:63])=[#8:61])-[#6:58])=[#8:56])-[#6:48]-[#6:49]1:[#7:53]:[#6:52]:[#7:51]:[#6:50]:1)=[#8:46])-[#6:40]-[#6:41](-[#6:43])-[#6:42])=[#8:38])-[#6:34]-[#8:35])=[#8:32])-[#6:26]-[#6:27](-[#8:29])=[#8:28])=[#8:24])-[#6:18]-[#6:19](-[#6:21])-[#6:20])=[#8:16])-[#6:10]-[#6:11](-[#8:13])=[#8:12])=[#8:8])-[#6:4]>>[#6:1]-[#6:2]-[#6:3](-[#6:5](-[#6:81](-[#7:83]-[#6:84](-[#6:89](-[#7:91]-[#6:92](-[#6:94](-[#7:96]-[#6:97](-[#6:102](-[#7:104]-[#6:105](-[#6:111](-[#7:113]-[#6:114](-[#6:363](-[#6:365]-[#6:366])-[#6:364])-[#6:115](-[#7:117]-[#6:118](-[#6:121](-[#7:123]-[#6:124](-[#6:130](-[#7:132]-[#6:133](-[#6:141](-[#7:143]-[#6:144](-[#6:149](-[#7:151]-[#6:152](-[#6:157](-[#7:159]-[#6:160](-[#6:166](-[#7:168]-[#6:169](-[#6:172](-[#7:174]-[#6:175](-[#6:183](-[#7:185]-[#6:186](-[#6:191](-[#7:193]-[#6:194](-[#6:200](-[#7:202]-[#6:203](-[#6:208](-[#7:210]-[#6:211](-[#6:214](-[#7:216]-[#6:217](-[#6:223](-[#7:225]-[#6:226](-[#6:360](-[#6:362])-[#6:361])-[#6:227](-[#7:229]-[#6:230](-[#6:357](-[#6:359])-[#6:358])-[#6:231](-[#7:233]-[#6:234](-[#6:236](-[#7:238]-[#6:239](-[#6:245](-[#7:247]-[#6:248](-[#6:354](-[#6:356])-[#6:355])-[#6:249](-[#7:251]-[#6:252](-[#6:257](-[#7:259]-[#6:260](-[#6:263](-[#7:265]-[#6:266](-[#6:268](-[#7:270]-[#6:271](-[#6:274]1=[#7:276]-[#6:277](-[#6:280](-[#7:282]-[#6:283](-[#6:351](-[#8:353])-[#6:352])-[#6:284](-[#7:286]-[#6:287](-[#6:348](-[#8:350])-[#6:349])-[#6:288]2=[#7:290]-[#6:291](-[#6:294](-[#7:296]-[#6:297](-[#6:303]3=[#7:305]-[#6:306](-[#6:309](-[#7:311]-[#6:312](-[#6:315]4=[#7:317]-[#6:318](-[#6:321](-[#7:323]-[#6:324](-[#6:327]5=[#7:329]-[#6:330](-[#6:333](-[#7:335]-[#6:336](-[#6:339](-[#7:341]-[#6:342](-[#6:345](-[#8:347])=[#8:346])-[#6:343]-[#8:344])=[#8:340])-[#6:337]-[#8:338])=[#8:334])-[#6:331]-[#16:332]-5)-[#6:325]-[#8:326])=[#8:322])-[#6:319]-[#16:320]-4)-[#6:313]-[#16:314])=[#8:310])-[#6:307]-[#16:308]-3)-[#6:298]-[#6:299]-[#6:300](-[#8:302])=[#8:301])=[#8:295])-[#6:292]-[#16:293]-2)=[#8:285])=[#8:281])-[#6:278]-[#16:279]-1)-[#6:272]-[#8:273])=[#8:269])-[#6:267])=[#8:264])-[#6:261]-[#8:262])=[#8:258])-[#6:253]-[#6:254]-[#16:255]-[#6:256])=[#8:250])=[#8:246])-[#6:240]-[#6:241]-[#6:242]-[#6:243]-[#7:244])=[#8:237])-[#6:235])=[#8:232])=[#8:228])=[#8:224])-[#6:218]-[#6:219]-[#6:220](-[#8:222])=[#8:221])=[#8:215])-[#6:212]-[#8:213])=[#8:209])-[#6:204]-[#6:205](-[#8:207])=[#8:206])=[#8:201])-[#6:195]-[#6:196]-[#6:197](-[#8:199])=[#8:198])=[#8:192])-[#6:187]-[#6:188](-[#6:190])-[#6:189])=[#8:184])-[#6:176]-[#6:177]-[#6:178]-[#7:179]-[#6:180](-[#7:182])=[#7:181])=[#8:173])-[#6:170]-[#8:171])=[#8:167])-[#6:161]-[#6:162]-[#6:163](-[#8:165])=[#8:164])=[#8:158])-[#6:153]-[#6:154](-[#8:156])=[#8:155])=[#8:150])-[#6:145]-[#6:146](-[#6:147])-[#6:148])=[#8:142])-[#6:134]-[#6:135]1:[#6:140]:[#6:139]:[#6:138]:[#6:137]:[#6:136]:1)=[#8:131])-[#6:125]-[#6:126]-[#6:127](-[#8:129])=[#8:128])=[#8:122])-[#6:119]-[#8:120])=[#8:116])=[#8:112])-[#6:106]-[#6:107]-[#6:108](-[#8:110])=[#8:109])=[#8:103])-[#6:98]-[#6:99](-[#6:100])-[#6:101])=[#8:95])-[#6:93])=[#8:90])-[#6:85]-[#6:86](-[#8:88])=[#8:87])=[#8:82])-[#7:6]-[#6:7](-[#6:9](-[#7:14]-[#6:15](-[#6:17](-[#7:22]-[#6:23](-[#6:25](-[#7:30]-[#6:31](-[#6:33](-[#7:36]-[#6:37](-[#6:39](-[#7:44]-[#6:45](-[#6:47](-[#7:54]-[#6:55](-[#6:57](-[#7:59]-[#6:60](-[#6:62](-[#7:64]-[#6:65](-[#6:67](-[#7:72]-[#6:73](-[#6:75](-[#6:77]-[#6:78]-[#16:79]-[#6:80])-[#7:76])=[#8:74])-[#6:68]-[#6:69](-[#8:71])=[#8:70])=[#8:66])-[#6:63])=[#8:61])-[#6:58])=[#8:56])-[#6:48]-[#6:49]1:[#7:53]:[#6:52]:[#7:51]:[#6:50]:1)=[#8:46])-[#6:40]-[#6:41](-[#6:42])-[#6:43])=[#8:38])-[#6:34]-[#8:35])=[#8:32])-[#6:26]-[#6:27](-[#8:29])=[#8:28])=[#8:24])-[#6:18]-[#6:19](-[#6:20])-[#6:21])=[#8:16])-[#6:10]-[#6:11](-[#8:13])=[#8:12])=[#8:8])-[#6:4]
  evidence: Heterologous expression, Knock-out studies; doi:10.1021/jacs.5c03922

References: doi:10.1021/cb900133x , doi:10.1021/jacs.5c03922